Automatic matches of the figure's words to Homo sapiens gene names (unchecked): TRAF2, BIRC3, FADD, TRADD

Caption: NPD1 inhibits apoptosis during UOS. Ligation of TNFR1 (highlighted in pink) stimulates the formation of complex I, which consists of TNFR1, TRADD, RIPK1, TNFR-associated factor 2 (TRAF2), BIRC2, and BIRC3. In the absence of BIRCs, RIP1 is deubiquitinated, which results in internalization of complex I, and procaspase-8 and RIP3 are integrated to form a new signaling complex (complex II or DISC). BIRCs suppress the formation of this complex, which acts as the activation platform for caspase-8, which induces cell death by the extrinsic pathway. Under conditions in which caspase activation is inhibited, RIP1 and RIP3 may be phosphorylated, thus forming a complex named necroptosome, which leads to cell death through a caspase-independent process known as necroptosis (highlighted in blue). UOS-triggered NPD1 exerts anti-apoptotic activity by increasing BIRC3 expression, resulting in subsequent augmentation of its anti-apoptotic effects. NPD1 also promotes dephosphorylation of Bcl-xL and promotes its heterodimerization with pro-apoptotic Bax, resulting in the consequent inactivation of this protein (highlighted in yellow). Z-VAD, benzyloxycarbonyl-VAD.
Paper: Molecular mechanisms of signaling via the docosanoid neuroprotectin D1 for cellular homeostasis and neuroprotection. Aram Asatryan, et al. J Biol Chem. 2017 Jul 28;292(30):12390-12397. PMC5535015, F1
Pathway figure: NPD1 inhibits apoptosis during UOS
